Heme
Organism: Homo sapiens

Receptors in cell-cell communication lists:
FLVCR2 (Choline/ethanolamine transporter FLVCR2): listed by MEBOCOST; metabolite transporter; PMID 20823265
LRP1 (Prolow-density lipoprotein receptor-related protein 1): listed by MEBOCOST; metabolite transporter
NR1D1 (Nuclear receptor subfamily 1 group D member 1): listed by MEBOCOST; metabolite nuclear receptor
NR1D2 (Nuclear receptor subfamily 1 group D member 2): listed by MEBOCOST; metabolite nuclear receptor
SLC46A1 (Proton-coupled folate transporter): listed by MEBOCOST; metabolite transporter
SLC48A1 (Heme transporter HRG1): listed by MEBOCOST; metabolite transporter; PMID 18418376
TLR4 (Toll-like receptor 4): listed by MEBOCOST; metabolite receptor; PMID 33374506, 27821769
TRPV6 (Transient receptor potential cation channel subfamily V member 6): listed by MEBOCOST; metabolite transporter; PMID 27142151